CENPJ (Homo sapiens): relations recorded in Comparative Toxicogenomics Database
Gene-to-gene relations here were derived automatically, often by joining two papers through a shared chemical. They need not mean that one gene acts on the other.

CENPJ has its expression controlled by INS [PMID 28628672]; NOG [PMID 27188386].
CENPJ is affected by 17beta-estradiol [PMID 16474171]; 2,3,7,8-tetrachlorodibenzodioxine [PMID 22574217]; 2-palmitoylglycerol [PMID 37199045]; 3-isobutyl-1-methyl-7H-xanthine [PMID 28628672]; CGP 52608 [PMID 28238834]; FR900359 [PMID 37730182]; N(alpha)-methyl-L-tryptophan [PMID 31054353]; T-2 toxin [PMID 34581912]; aflatoxin B1 [PMID 19770486, 22100608]; all-trans-retinoic acid [PMID 33167477]; aristolochic acid A [PMID 33212167]; benzo[a]pyrene [PMID 30157460, 32234424]; benzo[a]pyrene diol epoxide I [PMID 20382639]; benzo[e]pyrene [PMID 30157460]; bisphenol A [PMID 16474171, 25181051, 28628672, 29275510, 35192832]; calcitriol [PMID 21592394]; coumestrol [PMID 19167446]; cyclosporin A [PMID 20106945]; dexamethasone [PMID 28628672]; dorsomorphin [PMID 27188386]; ethyl methanesulfonate [PMID 23649840]; flavone [PMID 14750173]; geldanamycin [PMID 26705709]; genistein [PMID 16474171]; hydrogen peroxide [PMID 21179406].
CENPJ is affected by indometacin [PMID 28628672]; methapyrilene [PMID 30157460]; methyl methanesulfonate [PMID 23649840]; paracetamol [PMID 22230336]; polychlorobiphenyl [PMID 16474171]; propanal [PMID 26079696]; quercetin [PMID 21632981]; sulforaphane [PMID 31838189]; sunitinib [PMID 31533062]; temozolomide [PMID 31758290]; testosterone [PMID 21592394, 33359661]; trichostatin A [PMID 26272509, 27188386]; valproic acid [PMID 23179753, 27188386].
CENPJ is in a complex with RORA.